Relations of Homo sapiens TESC-AS1 in Comparative Toxicogenomics Database, through Pathway Commons

TESC-AS1 is affected by Aflatoxin B2 alpha [PMID 30157460]; aflatoxin B1 [PMID 30157460]; benzo[a]pyrene [PMID 30157460].